ACP4
Organism: Homo sapiens
Protein name: Testicular acid phosphatase

Receptors in cell-cell communication lists:
VSTM2B (V-set and transmembrane domain-containing protein 2B): listed by Cellinker (via LIANA), NicheNet v2
ERBB4 (Receptor tyrosine-protein kinase erbB-4): listed by NicheNet v2